Beryllium
Rattus norvegicus, Comparative Toxicogenomics Database, MeSH D001608

Beryllium results in increased methylation of gene:
- Esr1 (PMID 11872642)

Beryllium results in increased mutagenesis of gene:
- Hras (PMID 7545909)

Interactions in context:
- [Beryllium results in increased methylation of CDKN2A promoter] which results in decreased expression of CDKN2A mRNA (PMID 11872642, 11872642)
